Organism: Rhizobium meliloti (strain 1021) (Ensifer meliloti) (Sinorhizobium meliloti)

Sub-pathway: D-glyceraldehyde 3-phosphate and glycerone phosphate from D-glucose
Step 2 of 4: Glucose-6-phosphate isomerase, gene pgi (R00483), UniProt Q92SC4, EC 5.3.1.9
  alpha-D-glucose 6-phosphate = beta-D-fructose 6-phosphate [RHEA:11816]
  Location: Cytoplasm
  Evidence for the pathway: by sequence model
Step 2 of 4: Putative glucose-6-phosphate isomerase 1, gene pgiA1 (R02554), UniProt Q92MQ8, EC 5.3.1.9
  alpha-D-glucose 6-phosphate = beta-D-fructose 6-phosphate [RHEA:11816]
  Cofactors: Fe cation
  Location: Cytoplasm
Step 2 of 4: Putative glucose-6-phosphate isomerase 2, gene pgiA2 (RB1150), UniProt Q92UI1, EC 5.3.1.9
  alpha-D-glucose 6-phosphate = beta-D-fructose 6-phosphate [RHEA:11816]
  Cofactors: Fe cation
  Location: Cytoplasm
Step 4 of 4: Fructose-bisphosphate aldolase, gene cbbA (RB0192), UniProt P58336, EC 4.1.2.13
  beta-D-fructose 1,6-bisphosphate = D-glyceraldehyde 3-phosphate + dihydroxyacetone phosphate [RHEA:14729]
  Cofactors: Zn(2+)

Sub-pathway: D-glyceraldehyde 3-phosphate from glycerone phosphate
Step 1 of 1: Triosephosphate isomerase, gene tpiA (R01438), UniProt Q92QA1, EC 5.3.1.1
  D-glyceraldehyde 3-phosphate = dihydroxyacetone phosphate [RHEA:18585]
  Location: Cytoplasm
  Evidence for the pathway: by sequence model

Sub-pathway: pyruvate from D-glyceraldehyde 3-phosphate
Step 2 of 5: Phosphoglycerate kinase, gene pgk (R02765), UniProt Q92M79, EC 2.7.2.3
  (2R)-3-phosphoglycerate + ATP = (2R)-3-phospho-glyceroyl phosphate + ADP [RHEA:14801]
  Location: Cytoplasm
  Evidence for the pathway: by sequence model
Step 3 of 5: 2,3-bisphosphoglycerate-dependent phosphoglycerate mutase, gene gpmA (R00162), UniProt Q92T25, EC 5.4.2.11
  (2R)-2-phosphoglycerate = (2R)-3-phosphoglycerate [RHEA:15901]
  Evidence for the pathway: by sequence model
Step 4 of 5: Enolase, gene eno (R01443), UniProt Q92Q98, EC 4.2.1.11
  (2R)-2-phosphoglycerate = phosphoenolpyruvate + H2O [RHEA:10164]
  Cofactors: Mg(2+)
  Location: Cytoplasm. Secreted. Cell surface
  Function: Catalyzes the reversible conversion of 2-phosphoglycerate (2-PG) into phosphoenolpyruvate (PEP). It is essential for the degradation of carbohydrates via glycolysis.
  Evidence for the pathway: by sequence model

Pathway: glycolysis (carbohydrate degradation) in Rhizobium meliloti (strain 1021) (Ensifer meliloti) (Sinorhizobium meliloti).
